Receptor: S1PR3
Organism: Homo sapiens
Protein name: Sphingosine 1-phosphate receptor 3

Ligands in cell-cell communication lists:
GNAI2 (Guanine nucleotide-binding protein G(i) subunit alpha-2): listed by CellTalkDB, EMBRACE (via LIANA), LIANA consensus, LRdb, OmniPath ligrecextra, Ramilowski 2015, iTALK; putative; PMID 32196115
Sphingosine 1-phosphate: listed by MEBOCOST, MetaLinksDB; metabolite receptor; metabolite activation; metabolite binding; score 998; PMID 28943478
ACER1 (Alkaline ceramidase 1): listed by Pavlicev 2017
ACER2 (Alkaline ceramidase 2): listed by Pavlicev 2017
ACER3 (Alkaline ceramidase 3): listed by Pavlicev 2017
AGT (Angiotensinogen): listed by NicheNet v1; predicted
APLN (Apelin): listed by NicheNet v1; predicted
ASAH1 (Acid ceramidase): listed by Pavlicev 2017
ASAH2 (Neutral ceramidase): listed by Pavlicev 2017
ASAH2B (Putative inactive neutral ceramidase B): listed by Pavlicev 2017
C5 (Complement C5): listed by NicheNet v1; predicted
CCL19 (C-C motif chemokine 19): listed by NicheNet v1; predicted
CCL20 (C-C motif chemokine 20): listed by NicheNet v1; predicted
CCL21 (C-C motif chemokine 21): listed by NicheNet v1; predicted
CCL25 (C-C motif chemokine 25): listed by NicheNet v1; predicted
CCL27 (C-C motif chemokine 27): listed by NicheNet v1; predicted
CCL28 (C-C motif chemokine 28): listed by NicheNet v1; predicted
CCL5 (C-C motif chemokine 5): listed by NicheNet v1; predicted
CORT (Cortistatin): listed by NicheNet v1; predicted
CXCL10 (C-X-C motif chemokine 10): listed by NicheNet v1; predicted
CXCL11 (C-X-C motif chemokine 11): listed by NicheNet v1; predicted
CXCL12 (Stromal cell-derived factor 1): listed by NicheNet v1; predicted
CXCL13 (C-X-C motif chemokine 13): listed by NicheNet v1; predicted
CXCL16 (C-X-C motif chemokine 16): listed by NicheNet v1; predicted
CXCL2 (C-X-C motif chemokine 2): listed by NicheNet v1; predicted
CXCL3 (C-X-C motif chemokine 3): listed by NicheNet v1; predicted
CXCL5 (C-X-C motif chemokine 5): listed by NicheNet v1; predicted
CXCL6 (C-X-C motif chemokine 6): listed by NicheNet v1; predicted
CXCL9 (C-X-C motif chemokine 9): listed by NicheNet v1; predicted
ENPP2 (Autotaxin): listed by Pavlicev 2017
GAL (Galanin peptides): listed by NicheNet v1; predicted
INSL5 (Insulin-like peptide INSL5): listed by NicheNet v1; predicted
NPY (Pro-neuropeptide Y): listed by NicheNet v1; predicted
PDYN (Proenkephalin-B): listed by NicheNet v1; predicted
PENK (Proenkephalin-A): listed by NicheNet v1; predicted
PF4 (Platelet factor 4): listed by NicheNet v1; predicted
PMCH (Pro-MCH): listed by NicheNet v1; predicted
PNOC (Prepronociceptin): listed by NicheNet v1; predicted
POMC (Pro-opiomelanocortin): listed by NicheNet v1; predicted
PPBP (Platelet basic protein): listed by NicheNet v1; predicted
PPY (Pancreatic polypeptide prohormone): listed by NicheNet v1; predicted
PYY (Peptide YY): listed by NicheNet v1; predicted
RLN3 (Relaxin-3): listed by NicheNet v1; predicted
SAA1 (Serum amyloid A-1 protein): listed by NicheNet v1; predicted
SST (Somatostatin): listed by NicheNet v1; predicted
Sphinganine 1-phosphate: listed by MetaLinksDB; metabolite activation; score 858